# Transcription factor AP-1 (JUN) with phosphate (Transcription factor AP-1, JUN, UniProt P05412)

Organism: Homo sapiens
Cofactors: Phosphate

## Reactions it takes part in
Mitogen-activated protein kinase 3 + Casein kinase II subunit alpha + Transcription factor AP-1 (JUN) with phosphate => Transcription factor AP-1
Transcription factor AP-1 (JUN) with phosphate + Casein kinase II subunit alpha => Transcription factor AP-1

## Function
Transcription factor that recognizes and binds to the enhancer heptamer motif 5'-TGA[CG]TCA-3'. Promotes activity of NR5A1 when phosphorylated by HIPK3 leading to increased steroidogenic gene expression upon cAMP signaling pathway stimulation. Involved in activated KRAS-mediated transcriptional activation of USP28 in colorectal cancer (CRC) cells (PubMed:24623306). Binds to the USP28 promoter in colorectal cancer (CRC) cells (PubMed:24623306).